Pathway: 5-phospho-alpha-D-ribose 1-diphosphate biosynthesis
Organism: Archaeoglobus fulgidus (strain ATCC 49558 / DSM 4304 / JCM 9628 / NBRC 100126 / VC-16)

Class: Metabolic intermediate biosynthesis

Sub-pathway: 5-phospho-alpha-D-ribose 1-diphosphate from D-ribose 5-phosphate (route I)
Step 1 of 1: Ribose-phosphate pyrophosphokinase 1, gene prs1 (AF_0589), UniProt O29666, EC 2.7.6.1
  D-ribose 5-phosphate + ATP = 5-phospho-alpha-D-ribose 1-diphosphate + AMP + H(+) [RHEA:15609]
  Cofactors: Mg(2+)
  Location: Cytoplasm
  Evidence for the pathway: by sequence model
Step 1 of 1: Ribose-phosphate pyrophosphokinase 2, gene prs2 (AF_1419), UniProt O28853, EC 2.7.6.1
  D-ribose 5-phosphate + ATP = 5-phospho-alpha-D-ribose 1-diphosphate + AMP + H(+) [RHEA:15609]
  Cofactors: Mg(2+)
  Location: Cytoplasm
  Function: Involved in the biosynthesis of the central metabolite phospho-alpha-D-ribosyl-1-pyrophosphate (PRPP) via the transfer of pyrophosphoryl group from ATP to 1-hydroxyl of ribose-5-phosphate (Rib-5-P).
  Evidence for the pathway: by sequence model
